Pathway: peptidoglycan biosynthesis
Organism: Limosilactobacillus reuteri subsp. reuteri (strain JCM 1112) (Lactobacillus reuteri)

Class: Cell wall biogenesis

Member: Phospho-N-acetylmuramoyl-pentapeptide-transferase, gene mraY (LAR_0569), UniProt B2G6K3, EC 2.7.8.13
  UDP-N-acetyl-alpha-D-muramoyl-L-alanyl-gamma-D-glutamyl-L-lysyl-D-alanyl-D-alanine + di-trans,octa-cis-undecaprenyl phosphate = Mur2Ac(oyl-L-Ala-gamma-D-Glu-L-Lys-D-Ala-D-Ala)-di-trans,octa-cis-undecaprenyl diphosphate + UMP [RHEA:21920]
  Cofactors: Mg(2+)
  Location: Cell membrane; Multi-pass membrane protein
  Evidence for the pathway: by sequence model
Member: UDP-N-acetylenolpyruvoylglucosamine reductase, gene murB (LAR_0398), UniProt B2G632, EC 1.3.1.98
  UDP-N-acetyl-alpha-D-muramate + NADP(+) = UDP-N-acetyl-3-O-(1-carboxyvinyl)-alpha-D-glucosamine + NADPH + H(+) [RHEA:12248]
  Cofactors: FAD
  Location: Cytoplasm
  Evidence for the pathway: by sequence model
Member: UDP-N-acetylmuramoylalanine--D-glutamate ligase, gene murD (LAR_0570), UniProt B2G6K4, EC 6.3.2.9
  UDP-N-acetyl-alpha-D-muramoyl-L-alanine + D-glutamate + ATP = UDP-N-acetyl-alpha-D-muramoyl-L-alanyl-D-glutamate + ADP + phosphate + H(+) [RHEA:16429]
  Location: Cytoplasm
  Function: Cell wall formation. Catalyzes the addition of glutamate to the nucleotide precursor UDP-N-acetylmuramoyl-L-alanine (UMA).
  Evidence for the pathway: by sequence model
Member: UDP-N-acetylglucosamine--N-acetylmuramyl-(pentapeptide) pyrophosphoryl-undecaprenol N-acetylglucosamine transferase, gene murG (LAR_0571), UniProt B2G6K5, EC 2.4.1.227
  Mur2Ac(oyl-L-Ala-gamma-D-Glu-L-Lys-D-Ala-D-Ala)-di-trans,octa-cis-undecaprenyl diphosphate + UDP-N-acetyl-alpha-D-glucosamine = beta-D-GlcNAc-(1->4)-Mur2Ac(oyl-L-Ala-gamma-D-Glu-L-Lys-D-Ala-D-Ala)-di-trans,octa-cis-undecaprenyl diphosphate + UDP + H(+) [RHEA:23192]
  Location: Cell membrane; Peripheral membrane protein; Cytoplasmic side
  Function: Cell wall formation. Catalyzes the transfer of a GlcNAc subunit on undecaprenyl-pyrophosphoryl-MurNAc-pentapeptide (lipid intermediate I) to form undecaprenyl-pyrophosphoryl-MurNAc-(pentapeptide)GlcNAc (lipid intermediate II).
  Evidence for the pathway: by sequence model
Member: Glutamate racemase, gene murI (LAR_0527), UniProt B2G6G1, EC 5.1.1.3
  L-glutamate = D-glutamate [RHEA:12813]
  Evidence for the pathway: by sequence model
